Regulated entity: ACHE
Type: protein
Organism: Homo sapiens
Identifier: P22303
Protein name: Acetylcholinesterase

Curated causal relations that act on it:
- pralidoxime (chemical) up-regulates the activity of ACHE by chemical activation.
  Evidence (PMID 21215642; in vitro): These compounds were synthesized, evaluated in vitro on human AChE (hAChE) inhibited by tabun, paraoxon, methylparaoxon and DFP and then compared to commercial hAChE reactivators (pralidoxime, HI-6, trimedoxime, obidoxime, methoxime) or previously prepared compounds (K027, K203). Three of these novel compounds showed a promising ability to reactivate hAChE comparable or better than the used standards.
- 3-[(2-Bromo-4,5-dimethoxyphenyl)methyl]-2-butyl-1,3-diazaspiro[4.4]non-1-en-4-one (chemical) down-regulates the activity of ACHE by chemical inhibition.
  Evidence (PMID 17888667; Homo sapiens, serum): AChE inhibitory activity study was carried out by using Ellman colorimetric assay with neostigmine as a reference standard against targets from different species, such as pure electric eel AChE, human serum AChE, and rat brain AChE. Among the compounds synthesized, compounds 5a, 5b, 5j showed good inhibition against AChE.
- 3-[(4-Bromophenyl)methyl]-2-butyl-1,3-diazaspiro[4.4]non-1-en-4-one (chemical) down-regulates the activity of ACHE by chemical inhibition.
  Evidence (PMID 17888667; Homo sapiens): AChE inhibitory activity study was carried out by using Ellman colorimetric assay with neostigmine as a reference standard against targets from different species, such as pure electric eel AChE, human serum AChE, and rat brain AChE. Among the compounds synthesized, compounds 5a, 5b, 5j showed good inhibition against AChE.
- 4'-((2-Butyl-4-oxo-1,3-diazaspiro[4.4]non-1-en-3-yl)methyl)-[1,1'-biphenyl]-2-carbonitrile (chemical) down-regulates the activity of ACHE by chemical inhibition.
  Evidence (PMID 17888667; Homo sapiens, serum): AChE inhibitory activity study was carried out by using Ellman colorimetric assay with neostigmine as a reference standard against targets from different species, such as pure electric eel AChE, human serum AChE, and rat brain AChE. Among the compounds synthesized, compounds 5a, 5b, 5j showed good inhibition against AChE.
- Galanthamine hydrobromide (chemical) down-regulates ACHE by chemical inhibition.
  Evidence (Other; Homo sapiens; Selleck)
- Pyridostigmine (chemical) down-regulates the activity of ACHE by chemical inhibition.
  Evidence (PMID 20627738; in vitro): The compounds 3-[(dimethylamino)carboxyl]oxy]-N,N,N-trimethylammonium methyl sulfate, better known as neostigmine methyl sulfate (3),1 and 3-[(dimethylcarbamoyl)oxy]-1-methylpyridinium bromide, pyridostigmine bromide (4)2 (Figure 1) are well known peripheral cholinesterase inhibitors
- edrophonium (chemical) down-regulates the activity of ACHE by chemical inhibition.
  Evidence (PMID 9301662; in vitro): With the aim of performing a rigorous test of the anti-AChE properties of our compounds, the kinetics of enzyme inhibition were studied in purified enzyme preparations. The inhibition data are shown in Table 1. Additionally, known competitive inhibitors of AChE (procainamide and edrophonium) were included in the study for comparative purposes.
- neostigmine (chemical) down-regulates the activity of ACHE by chemical inhibition.
  Evidence (PMID 17888667; Homo sapiens, serum): AChE inhibitory activity study was carried out by using Ellman colorimetric assay with neostigmine as a reference standard against targets from different species, such as pure electric eel AChE, human serum AChE, and rat brain AChE. Among the compounds synthesized, compounds 5a, 5b, 5j showed good inhibition against AChE.
- procainamide (chemical) down-regulates the activity of ACHE by chemical inhibition.
  Evidence (PMID 9301662; in vitro): With the aim of performing a rigorous test of the anti-AChE properties of our compounds, the kinetics of enzyme inhibition were studied in purified enzyme preparations. The inhibition data are shown in Table 1. Additionally, known competitive inhibitors of AChE (procainamide and edrophonium) were included in the study for comparative purposes.